cytokinin-O-glucosides biosynthesis

Organism: Arabidopsis thaliana
Source: AraCyc PMN 17

Reactions in order:
1. UDP-α-D-glucose + dihydrozeatin-9-N-glucoside => H+ + dihydrozeatin-9-N-glucoside-O-glucoside + UDP (EC 2.4.1; RXN-4737)
   enzyme: UDP glycosyltransferase, encoded by UGT73C1 (AT2G36750); evidence: PMID 15342621. Note: The UDP glycosyltransferase (UGT) encoded by the Arabidopsis UGT73C1 catalyzes the formation of O-glucosides. The activity of enzyme was tested on a variety of cytokinins. Two interesting characteristics emerged from that study: i) in contrast to cytokinin-O-glycosyltransferases from other species [PMID 11331778, 12644686], recombinant Arabidopsis UGT73C1 catalyzes the glucosylation of both trans- and cis-zeatin [PMID 15342621] (albeit with much lesser efficiency that UGT85A1); and ii) unlike UGT85A1, the activity of which was abolished by the 9-N-glucosylation of dihydrozeatin, UGT73C1 catalyzes the O-glucosylation of dihydrozeatin-9-N-glc better than other cytokinins, implying that, for this enzyme, glucosylation at one site of the cytokinin improves secondary glucosylations [PMID 15342621].
   enzyme: UDP glycosyltransferase, encoded by UGT73C5 (AT2G36800); evidence: PMID 15342621. Note: The UDP glycosyltransferase (UGT) encoded by the Arabidopsis UGT73C5 catalyzes the formation of O-glucosides. The activity of enzyme was tested on a variety of cytokinins. Two interesting characteristics emerged from that study: i) in contrast to cytokinin-O-glycosyltransferases from other species [PMID 11331778, 12644686], recombinant Arabidopsis UGT73C5 catalyzes the glucosylation of both trans- and cis-zeatin [PMID 15342621] (albeit with much lesser efficiency that UGT85A1); ii) the N-glucosylation of dihydrozeatin abolished activity of UGT73C5, implying that glucosylation at one site of the cytokinin strongly influences secondary glucosylations [PMID 15342621]; and iii) UGT73C5 catalyzes the O-glucosylation of dihydrozeatin better than other cytokinins and more efficiently than other Arabidopsis O-glucosyltransferases [PMID 15342621].
   enzyme: UDP glycosyltransferase, encoded by UGT85A1 (AT1G22400); evidence: PMID 15342621. Note: The UDP glycosyltransferase (UGT) encoded by the Arabidopsis UGT85A1 catalyzes the formation of O-glucosides. The activity of enzyme was tested on a variety of cytokinins. Two interesting characteristics emerged from that study: i) in contrast to cytokinin-O-glycosyltransferases from other species [PMID 11331778, 12644686], recombinant Arabidopsis UGT85A1 catalyzes the glucosylation of both trans- and cis-zeatin [PMID 15342621]; and ii) the N-glucosylation of dihydrozeatin abolished activity of UGT85A1, implying that glucosylation at one site of the cytokinin strongly influences secondary glucosylations [PMID 15342621].
2. UDP-α-D-glucose + cis-zeatin => cis-zeatin-O-glucoside + H+ + UDP (EC 2.4.1.215; RXN-4735)
   enzyme: UDP-glucose:flavonol-3-O-glycoside-7-O-glucosyltransferase, encoded by UGT73C6 (AT2G36790); evidence: PMID 12900416. Note: Using a functional genomics approach to identify candidate genes in mutant lines of Arabidopsis lacking the commonly found flavonol-3-O-rhamnoside-7-O-rhamnosides, the cDNA encoding UDP-glucose:flavonol-3-O-glycoside-7-O-glucosyltransferase (UGT73C6) was isolated from Arabidopsis thaliana. Its molecular function of attaching a glucosyl residue to the 7-O-position of the flavonols kaempferol, quercetin and their 3-O-glycoside derivatives was confirmed by expressing and characterizing the recombinant protein in E. coli. UGT73C6 expressed a 10 time higher specific activity towards kaempferol/quercetin 3-O-rhamnoside in comparison to the corresponding aglycones. The glycosylation pattern obtained from UGT78D1 mutants and the preference of the 7-O-glucosyltransferase (UGT73C6) for glycosides indicates that the 7-O-glucosylation is the second step in forming the predominant flavonol diglycosides (flavonol 3-O-rhamnoside-7-O-rhamnoside, flavonol 3-O-rhamnoside-7-O-glucoside) present in Arabidopsis[PMID 12900416].
   enzyme: cis-zeatin O-beta-D-glucosyltransferase, encoded by AT5G05880, AT1G78270, AT1G22380, AT2G36770, AT3G11340, AT3G22250, AT1G22360, AT3G53160, AT5G05900, AT2G36780, AT1G22370, AT2G36970, AT5G05890, AT2G36760, AT2G28080, AT3G55710, AT1G22340
   enzyme: cis-zeatin O-beta-D-glucosyltransferase, encoded by UGT73C1 (AT2G36750); evidence: PMID 15342621. Note: The UDP glycosyltransferase (UGT) encoded by the Arabidopsis UGT73C1 catalyzes the formation of O-glucosides. The activity of enzyme was tested on a variety of cytokinins. Two interesting characteristics emerged from that study: i) in contrast to cytokinin-O-glycosyltransferases from other species [PMID 11331778, 12644686], recombinant Arabidopsis UGT73C1 catalyzes the glucosylation of both trans- and cis-zeatin [PMID 15342621] (albeit with much lesser efficiency that UGT85A1); and ii) unlike UGT85A1, the activity of which was abolished by the 9-N-glucosylation of dihydrozeatin, UGT73C1 catalyzes the O-glucosylation of dihydrozeatin-9-N-glc better than other cytokinins, implying that, for this enzyme, glucosylation at one site of the cytokinin improves secondary glucosylations [PMID 15342621].
   enzyme: cis-zeatin O-beta-D-glucosyltransferase, encoded by UGT73C5 (AT2G36800); evidence: PMID 15342621. Note: The UDP glycosyltransferase (UGT) encoded by the Arabidopsis UGT73C5 catalyzes the formation of O-glucosides. The activity of enzyme was tested on a variety of cytokinins. Two interesting characteristics emerged from that study: i) in contrast to cytokinin-O-glycosyltransferases from other species [PMID 11331778, 12644686], recombinant Arabidopsis UGT73C5 catalyzes the glucosylation of both trans- and cis-zeatin [PMID 15342621] (albeit with much lesser efficiency that UGT85A1); ii) the N-glucosylation of dihydrozeatin abolished activity of UGT73C5, implying that glucosylation at one site of the cytokinin strongly influences secondary glucosylations [PMID 15342621]; and iii) UGT73C5 catalyzes the O-glucosylation of dihydrozeatin better than other cytokinins and more efficiently than other Arabidopsis O-glucosyltransferases [PMID 15342621].
   enzyme: cis-zeatin O-beta-D-glucosyltransferase, encoded by UGT85A1 (AT1G22400); evidence: PMID 15342621. Note: The UDP glycosyltransferase (UGT) encoded by the Arabidopsis UGT85A1 catalyzes the formation of O-glucosides. The activity of enzyme was tested on a variety of cytokinins. Two interesting characteristics emerged from that study: i) in contrast to cytokinin-O-glycosyltransferases from other species [PMID 11331778, 12644686], recombinant Arabidopsis UGT85A1 catalyzes the glucosylation of both trans- and cis-zeatin [PMID 15342621]; and ii) the N-glucosylation of dihydrozeatin abolished activity of UGT85A1, implying that glucosylation at one site of the cytokinin strongly influences secondary glucosylations [PMID 15342621].
   enzyme: cis-zeatin O-beta-D-glucosyltransferase, encoded by UGT76C1 (AT5G05870); evidence: PMID 15342621
3. UDP-α-D-glucose + dihydrozeatin => H+ + dihydrozeatin-O-glucoside + UDP (EC 2.4.1; RXN-4726)
   enzyme: UDP glycosyltransferase, encoded by UGT73C1 (AT2G36750); evidence: PMID 15342621. Note: The UDP glycosyltransferase (UGT) encoded by the Arabidopsis UGT73C1 catalyzes the formation of O-glucosides. The activity of enzyme was tested on a variety of cytokinins. Two interesting characteristics emerged from that study: i) in contrast to cytokinin-O-glycosyltransferases from other species [PMID 11331778, 12644686], recombinant Arabidopsis UGT73C1 catalyzes the glucosylation of both trans- and cis-zeatin [PMID 15342621] (albeit with much lesser efficiency that UGT85A1); and ii) unlike UGT85A1, the activity of which was abolished by the 9-N-glucosylation of dihydrozeatin, UGT73C1 catalyzes the O-glucosylation of dihydrozeatin-9-N-glc better than other cytokinins, implying that, for this enzyme, glucosylation at one site of the cytokinin improves secondary glucosylations [PMID 15342621].
   enzyme: UDP glycosyltransferase, encoded by UGT73C5 (AT2G36800); evidence: PMID 15342621. Note: The UDP glycosyltransferase (UGT) encoded by the Arabidopsis UGT73C5 catalyzes the formation of O-glucosides. The activity of enzyme was tested on a variety of cytokinins. Two interesting characteristics emerged from that study: i) in contrast to cytokinin-O-glycosyltransferases from other species [PMID 11331778, 12644686], recombinant Arabidopsis UGT73C5 catalyzes the glucosylation of both trans- and cis-zeatin [PMID 15342621] (albeit with much lesser efficiency that UGT85A1); ii) the N-glucosylation of dihydrozeatin abolished activity of UGT73C5, implying that glucosylation at one site of the cytokinin strongly influences secondary glucosylations [PMID 15342621]; and iii) UGT73C5 catalyzes the O-glucosylation of dihydrozeatin better than other cytokinins and more efficiently than other Arabidopsis O-glucosyltransferases [PMID 15342621].
   enzyme: UDP glycosyltransferase, encoded by UGT85A1 (AT1G22400); evidence: PMID 15342621. Note: The UDP glycosyltransferase (UGT) encoded by the Arabidopsis UGT85A1 catalyzes the formation of O-glucosides. The activity of enzyme was tested on a variety of cytokinins. Two interesting characteristics emerged from that study: i) in contrast to cytokinin-O-glycosyltransferases from other species [PMID 11331778, 12644686], recombinant Arabidopsis UGT85A1 catalyzes the glucosylation of both trans- and cis-zeatin [PMID 15342621]; and ii) the N-glucosylation of dihydrozeatin abolished activity of UGT85A1, implying that glucosylation at one site of the cytokinin strongly influences secondary glucosylations [PMID 15342621].
4. UDP-α-D-glucose + trans-zeatin => H+ + trans-zeatin-O-glucoside + UDP (EC 2.4.1.203; RXN-4723)
   enzyme: UDP-glucose:flavonol-3-O-glycoside-7-O-glucosyltransferase, encoded by UGT73C6 (AT2G36790); evidence: PMID 12900416. Note: Using a functional genomics approach to identify candidate genes in mutant lines of Arabidopsis lacking the commonly found flavonol-3-O-rhamnoside-7-O-rhamnosides, the cDNA encoding UDP-glucose:flavonol-3-O-glycoside-7-O-glucosyltransferase (UGT73C6) was isolated from Arabidopsis thaliana. Its molecular function of attaching a glucosyl residue to the 7-O-position of the flavonols kaempferol, quercetin and their 3-O-glycoside derivatives was confirmed by expressing and characterizing the recombinant protein in E. coli. UGT73C6 expressed a 10 time higher specific activity towards kaempferol/quercetin 3-O-rhamnoside in comparison to the corresponding aglycones. The glycosylation pattern obtained from UGT78D1 mutants and the preference of the 7-O-glucosyltransferase (UGT73C6) for glycosides indicates that the 7-O-glucosylation is the second step in forming the predominant flavonol diglycosides (flavonol 3-O-rhamnoside-7-O-rhamnoside, flavonol 3-O-rhamnoside-7-O-glucoside) present in Arabidopsis[PMID 12900416].
   enzyme: trans-zeatin O-beta-D-glucosyltransferase, encoded by AT5G05880, AT1G78270, AT1G22380, AT2G36770, AT3G11340, AT3G22250, AT1G22360, AT3G53160, AT5G05900, AT2G36780, AT1G22370, AT2G36970, AT5G05890, AT2G36760, AT3G55700, AT2G28080, AT3G55710, AT1G22340
   enzyme: UDP glycosyltransferase, encoded by UGT73C1 (AT2G36750); evidence: PMID 15342621. Note: The UDP glycosyltransferase (UGT) encoded by the Arabidopsis UGT73C1 catalyzes the formation of O-glucosides. The activity of enzyme was tested on a variety of cytokinins. Two interesting characteristics emerged from that study: i) in contrast to cytokinin-O-glycosyltransferases from other species [PMID 11331778, 12644686], recombinant Arabidopsis UGT73C1 catalyzes the glucosylation of both trans- and cis-zeatin [PMID 15342621] (albeit with much lesser efficiency that UGT85A1); and ii) unlike UGT85A1, the activity of which was abolished by the 9-N-glucosylation of dihydrozeatin, UGT73C1 catalyzes the O-glucosylation of dihydrozeatin-9-N-glc better than other cytokinins, implying that, for this enzyme, glucosylation at one site of the cytokinin improves secondary glucosylations [PMID 15342621].
   enzyme: UDP-glycosyltransferase 76C2, encoded by UGT76C2 (AT5G05860); evidence: PMID 15342621
   enzyme: UDP glycosyltransferase, encoded by UGT73C5 (AT2G36800); evidence: PMID 15342621. Note: The UDP glycosyltransferase (UGT) encoded by the Arabidopsis UGT73C5 catalyzes the formation of O-glucosides. The activity of enzyme was tested on a variety of cytokinins. Two interesting characteristics emerged from that study: i) in contrast to cytokinin-O-glycosyltransferases from other species [PMID 11331778, 12644686], recombinant Arabidopsis UGT73C5 catalyzes the glucosylation of both trans- and cis-zeatin [PMID 15342621] (albeit with much lesser efficiency that UGT85A1); ii) the N-glucosylation of dihydrozeatin abolished activity of UGT73C5, implying that glucosylation at one site of the cytokinin strongly influences secondary glucosylations [PMID 15342621]; and iii) UGT73C5 catalyzes the O-glucosylation of dihydrozeatin better than other cytokinins and more efficiently than other Arabidopsis O-glucosyltransferases [PMID 15342621].
   enzyme: trans-zeatin-O-β-D-glycosyltransferase, encoded by UGT85A1 (AT1G22400); evidence: PMID 15342621. Note: The UDP glycosyltransferase (UGT) encoded by the Arabidopsis UGT85A1 catalyzes the formation of O-glucosides. The activity of enzyme was tested on a variety of cytokinins. Two interesting characteristics emerged from that study: i) in contrast to cytokinin-O-glycosyltransferases from other species [PMID 11331778, 12644686], recombinant Arabidopsis UGT85A1 catalyzes the glucosylation of both trans- and cis-zeatin [PMID 15342621]; and ii) the N-glucosylation of dihydrozeatin abolished activity of UGT85A1, implying that glucosylation at one site of the cytokinin strongly influences secondary glucosylations [PMID 15342621].
   enzyme: trans-zeatin O-beta-D-glucosyltransferase, encoded by UGT76C1 (AT5G05870); evidence: PMID 15342621

Genes (24): UGT73C1, DOGT1, UGT85A1, UGT73C6, AT5G05880, UGT85A4, UGT85A3, AT2G36770, UGT76B1, AT3G22250, UGT85A2, UGT73C7, AT5G05900, AT2G36780, UGT85A5, AT2G36970, AT5G05890, UGT73C2, UGT76C1, AT2G28080, AT3G55710, UGT85A7, UGT76C2, AT3G55700

Identifier: PWY-2902
Pathway class: Glycosylation; Cytokinin Biosynthesis; Metabolic Clusters
Linked pathways: dihydrozeatin-9-N-glucoside -> cytokinins 9-N-glucoside biosynthesis; trans-zeatin -> trans-zeatin biosynthesis; cis-zeatin -> cis-zeatin biosynthesis
References: PMID 15342621, 8235622, 12721786, 9874810

Summary:
Supporting evidence for this pathway in Arabidopsis thaliana col: This pathway is on the list of Accept-If-Predicted Pathways (AIPP) generated for the COMET project, which includes pathways that are present widely throughout the plant kingdom. The AIPP list contains pathways that are automatically accepted if they are predicted for any plant species database. However, AIPP pathways are not automatically imported into databases if they are not predicted by the Pathologic program. Summary from MetaCyc: Glucosylation of cytokinins is a well recognized modification that is thought to play an important role in hormonal homeostasis. Several types of cytokinins conjugation exist which render cytokinins inactive: O-xylosylation, O-glucosylation, and N-glucosylation. Zeatin-O-glucoside occurs in all plants examined and is thought to be important in transport, storage, and protection against zeatin oxidases [PMID 4214594]. These suggested role are supported by the findings that O-glucosylation is reversible (these conjugates can be converted back into active cytokinins by β-glucosidases [PMID 8235622]), and the O-glucosides are resistant to cleavage of the N6-side chain by cytokinin oxidases [PMID 12721786]. To date a number of genes encoding UDP-O-glucosyltransferases have been characterized in several plants. The genetic manipulation leading to controlled expression of those enzymes should allow a more precise assessment of the function of O-glucosylated cytokinins in regulating growth and development [PMID 9874810].
